Data on one enzyme class from the literature (BRENDA)

Zhang, C.; Chen, X.; Orban, A.; Shukal, S.; Birk, F.; Too, H.; Ruehl, M. Agrocybe aegerita serves as a gateway for identifying sesquiterpene biosynthetic enzymes in higher fungi (2020), ACS Chem. Biol., 15, 1268-1277.
Organisms: Cyclocybe aegerita
Substrates and products: (2E,6E)-farnesyl diphosphate + H2O -> viridiflorol + viridiflorene + diphosphate
Cloning: expression in Escherichia coli

Ntana, F.; Bhat, W.W.; Johnson, S.R.; J rgensen, H.J.L.; Collinge, D.B.; Jensen, B.; Hamberger, B. A sesquiterpene synthase from the endophytic fungus Serendipita indica catalyzes formation of viridiflorol (2021), Biomolecules, 11, 898.
Organisms: Serendipita indica, Serendipita indica DSM 11827
Substrates and products: (2E,6E)-farnesyl diphosphate + H2O -> viridiflorol + diphosphate [Serendipita indica, Serendipita indica DSM 11827]; no substrates: geranyl diphosphate, and geranylgeranyl diphosphate [Serendipita indica, Serendipita indica DSM 11827]
Function: physiological function (overexpression of enzyme does not lead to improved fungal colonization ability) [Serendipita indica]
Application: agriculture (sesquiterpene synthase TPS and its products may provide Serendipita indica with a competitive advantage over other plant-associated fungi during root colonization. Viridiflorol has antifungal properties, addition of viridiflorol to the culture medium inhibits the germination of spores from a phytopathogenic fungus) [Serendipita indica]

Shukal, S.; Chen, X.; Zhang, C. Systematic engineering for high-yield production of viridiflorol and amorphadiene in auxotrophic Escherichia coli (2019), Metab. Eng., 55, 170-178.
Organisms: Cyclocybe aegerita
Substrates and products: (2E,6E)-farnesyl diphosphate + H2O -> viridiflorol + diphosphate
Metals and ions: Mg2+
Variants: G227C/E267S/V314Y mutations improve viridiflorol production by 52%; G227C/V314Y mutations improve viridiflorol production by 38%; G227C/V314Y/M318V mutations reduce viridiflorol production by 90%; L174F mutation reduces viridiflorol production by more than 95%; L174I mutation reduces viridiflorol production by more than 95%; L174M mutation reduces viridiflorol production by more than 95%. L174 is positioned in vicinity of magnesium binding motif DEYTD; L174T mutation reduces viridiflorol production by more than 95%; L174V mutation reduces viridiflorol production by more than 95%; L174Y mutation reduces viridiflorol production by more than 95%; removal of amino acids 2-85 from the N-terminus, i.e. the N-terminal signal peptide, of the wild-type and the double mutant G227C/V314Y markedly increases the viridiflorol titres and specific yields by about 200% and 100% for the wild-type and the mutant, respectively; V314Y mutation reduces viridiflorol production by more than 50%
Crystal structure: homology modeling of structure and docking of Mg2+ and diphosphate
Application: synthesis production of viridiflorol in recombinant Escherichia coli via modification of the mevalonate and viridiflorol pathways at both transcriptional and translational levels. The best strain achieves 25.7 g/l and a yield of 0.22 g viridiflorol per g glucose in 2.5 days

Enzyme: EC 4.2.3.B79: Agr5.
Zhang 2020, Protein: Agr5 (A0A5Q0QSI8) (isoform Agr5, cf. EC 4.2.3.8)
Zhang 2020, Names used: Agr5 (cf. EC 4.2.3.8)
Ntana 2021, Protein: PIIN_06735 (G4TNA6) [Serendipita indica, Serendipita indica DSM 11827]
Ntana 2021, Names used: PIIN_06735 [Serendipita indica]
Shukal 2019, Protein: Agr5 (A0A5Q0QSI8)
Shukal 2019, Names used: Agr5